clobenpropit
Phodopus sungorus, Comparative Toxicogenomics Database, MeSH C086108

Clobenpropit binds to protein:
- HRH3 (PMID 19339875)
